Mutation-inactivated PTEN to PI3K signaling pathway
KEGG network element N00052, Homo sapiens
Type: Variant

[Definition]
PTEN* // PIP3 -> AKT

[Steps]
Step 1: PTEN* has lost its interaction or reaction with PIP3 (Phosphatidylinositol-3, 4, 5-trisphosphate).
Step 2: PIP3 activates AKT (AKT1, AKT2, AKT3).

[Variants]
5728v2 (PTEN*)  PTEN mutation

[Metabolites]
Phosphatidylinositol-3,4,5-trisphosphate (C05981)

[Genes]
PTEN; phosphatase and tensin homolog (GeneID 5728)
AKT1; AKT serine/threonine kinase 1 (GeneID 207)
AKT2; AKT serine/threonine kinase 2 (GeneID 208)
AKT3; AKT serine/threonine kinase 3 (GeneID 10000)

[Network maps]
Hepatocellular carcinoma (nt06263)
Small cell lung cancer (nt06267)
Melanoma (nt06268)
Breast cancer (nt06270)
Endometrial cancer (nt06271)
Prostate cancer (nt06272)
Glioma (nt06273)
PI3K signaling (cancer) (nt06214)

[Pathways]
Hepatocellular carcinoma (hsa05225)
Glioma (hsa05214)
Melanoma (hsa05218)
Prostate cancer (hsa05215)
Endometrial cancer (hsa05213)
Breast cancer (hsa05224)
Small cell lung cancer (hsa05222)

[Diseases]
Hepatocellular carcinoma (H00048)
Glioma (H00042)
Melanoma (H00038)
Prostate cancer (H00024)
Endometrial cancer (H00026)
Breast cancer (H00031)
Small cell lung cancer (H00013)

[References]
Chalhoub N and Baker SJ. PTEN and the PI3-kinase pathway in cancer. Annu Rev Pathol 4:127-50 (2009) doi:10.1146/annurev.pathol.4.110807.092311
Zhu Y and Parada LF. The molecular and genetic basis of neurological tumours. Nat Rev Cancer 2:616-26 (2002) doi:10.1038/nrc866
Knobbe CB et al. Pten signaling in gliomas. Neuro-oncol 4:196-211 (2002) doi:10.1093/neuonc/4.3.196
Curtin JA et al. Distinct sets of genetic alterations in melanoma. N Engl J Med 353:2135-47 (2005) doi:10.1056/NEJMoa050092
Miller AJ and Mihm MC Jr. Melanoma. N Engl J Med 355:51-65 (2006) doi:10.1056/NEJMra052166
Whittaker S et al. The role of signaling pathways in the development and treatment of hepatocellular carcinoma. Oncogene 29:4989-5005 (2010) doi:10.1038/onc.2010.236
